Lrsam1
Organism: Mus musculus
Protein name: E3 ubiquitin-protein ligase LRSAM1

Receptors in cell-cell communication lists:
Egfr (Epidermal growth factor receptor): listed by Yuzwa 2016
Grik5 (Glutamate receptor ionotropic, kainate 5): listed by Yuzwa 2016
Rxrg (Retinoic acid receptor RXR-gamma): listed by Yuzwa 2016
TNFRSF10C: listed by Yuzwa 2016